MNXR186894: reaction in the MetaNetX namespace

Reaction: adenylylcarboxyglycine residue (MNXM145753) + C15812 (MNXM163766) + a reduced two electron carrier (MNXM36) = thiocarboxyglycine residue (MNXM147324) + PROT-CYS (MNXM680837) + AMP (MNXM728294) + Acceptor (MNXM8975)
Not balanced or not checked.

The same reaction in each source database:
- ModelSEED rxn46477: C15812 + Donor-H2 + SAMP-C-Terminal-adenylate = AMP + H+ + Acceptor + PROT-CYS + SAMP-C-Terminal-thiol
